Pathway figure: Evolution of a Genome-Encoded Bias in Amino Acid Biosynthetic Pathways Is a Potential Indicator of Amino Acid Dynamics in the Environment
Paper: Evolution of a Genome-Encoded Bias in Amino Acid Biosynthetic Pathways Is a Potential Indicator of Amino Acid Dynamics in the Environment. Rick A. Fasani, et al. Mol Biol Evol. 2014 Nov;31(11):2865-2878. PMC4209129, F3

Caption: Model of amino acid biosynthesis and regulation during starvation. (A) Model illustration of amino acid biosynthesis and regulation with an external supply. NA, nucleic acid precursors; mRNA, messenger RNA for the enzymes of the amino acid biosynthetic pathway; AA1–20, free amino acid; AAi, free cognate amino acid. (B) Abstract model of species concentrations and interactions used here. X1, mRNA; X2, critical enzyme of the amino acid biosynthetic pathway; X3, free cognate amino acid; X4, nucleic acid precursors; X5, protein precursors; X6, cognate amino acid precursors; X7, external cognate amino acid; X8, total cellular mRNA.
